Pathway figure: NRF2 in human cancers: Pre-clinical insights paving the way for clinical trials
Paper: The role of NRF2 in human cancers: Pre-clinical insights paving the way for clinical trials. Yi Pei, et al. J Pharm Anal. 2026 May;16(5). PMC13199830, F2
Automatic matches of the figure's words to Homo sapiens gene names (unchecked): KEAP1, NQO1, SQSTM1

Caption: Nuclear factor erythroid 2-related factor 2 (NRF2) is activated through canonical and non-canonical pathways, leading to its stabilization, nuclear translocation, and activation of antioxidant and cytoprotective genes via binding to the antioxidant response element (ARE). In the canonical pathway, oxidative stress disrupts the NRF2-Kelch-like ECH-associated protein 1 (KEAP1) interaction, while in the non-canonical pathway, autophagy inhibition and sequestosome 1 (p62/SQSTM1) accumulation sequester KEAP1, promoting NRF2 activation. ROS: reactive oxygen species; NQO1: NAD(P)H quinone dehydrogenase 1; HO-1: heme oxygenase-1; mTORC1: mechanistic target of rapamycin complex 1
